Reaction: a 3'-end 3'-phospho-ribonucleotide-RNA + ATP = a 3'-end 2',3'-cyclophospho-ribonucleotide-RNA + diphosphate + AMP
Not balanced or not checked.

The same reaction in each source database:
- Rhea: a 3'-end 3'-phospho-ribonucleotide-RNA + ATP = a 3'-end 2',3'-cyclophospho-ribonucleotide-RNA + AMP + diphosphate

Names: RNA 3'-terminal-phosphate cyclase (ATP)
EC numbers: 6.5.1.4 (RNA 3'-terminal-phosphate cyclase (ATP))
Source identifiers: Rhea 23976
MetaNetX MNXR166311
